Transferred to 1.5.1.30
EC 1.6.8.2
Class: Oxidoreductases > Acting on NADH or NADPH > With a flavin as acceptor (deleted sub-subclass)

## Comment
Transferred entry: NADPH dehydrogenase (flavin). Now EC 1.5.1.30, flavin reductase

## History
EC 1.6.8.2 created 1982, deleted 2002
